Curated chemical-gene interactions, Comparative Toxicogenomics Database
Organism: Rattus norvegicus

Interactions in context:
- the compound binds to and results in decreased activity of UTS2R protein (PMID 15549273)

Compound: BIM 23127 (MeSH C092829)
